Man2b2: innate immunity interactions
Curated in InnateDB. Organism: Mus musculus.

Man2b2 interacts with Irf8 (physical association; Man2b2 dna). chromatin immunoprecipitation array, macrophage, ascites, PMID 21731497